Glycolysis in Bordetella petrii (strain ATCC BAA-461 / DSM 12804 / CCUG 43448 / CIP 107267 / Se-1111R)

Class: Carbohydrate degradation

Sub-pathway: D-glyceraldehyde 3-phosphate and glycerone phosphate from D-glucose
Step 2 of 4: Glucose-6-phosphate isomerase, gene pgi (Bpet4022), UniProt A9I734, EC 5.3.1.9
  alpha-D-glucose 6-phosphate = beta-D-fructose 6-phosphate [RHEA:11816]
  Location: Cytoplasm
  Function: Catalyzes the reversible isomerization of glucose-6-phosphate to fructose-6-phosphate.
  Evidence for the pathway: by sequence model

Sub-pathway: pyruvate from D-glyceraldehyde 3-phosphate
Step 3 of 5: 2,3-bisphosphoglycerate-dependent phosphoglycerate mutase, gene gpmA (Bpet4694), UniProt A9IFJ0, EC 5.4.2.11
  (2R)-2-phosphoglycerate = (2R)-3-phosphoglycerate [RHEA:15901]
  Function: Catalyzes the interconversion of 2-phosphoglycerate and 3-phosphoglycerate.
  Evidence for the pathway: by sequence model
Step 4 of 5: Enolase, gene eno (Bpet1802), UniProt A9IIP8, EC 4.2.1.11
  (2R)-2-phosphoglycerate = phosphoenolpyruvate + H2O [RHEA:10164]
  Cofactors: Mg(2+)
  Location: Cytoplasm. Secreted. Cell surface
  Function: Catalyzes the reversible conversion of 2-phosphoglycerate (2-PG) into phosphoenolpyruvate (PEP). It is essential for the degradation of carbohydrates via glycolysis.
  Evidence for the pathway: by sequence model
